5-hydroxyeicosatetraenoic acid lactone
Oryctolagus cuniculus, Comparative Toxicogenomics Database, MeSH C047651

Interactions in context:
- PON1 protein affects the metabolism of 5-hydroxyeicosatetraenoic acid lactone (PMID 12963475)
